Curated chemical-gene interactions, Comparative Toxicogenomics Database (part 9 of 10)
Organism: Homo sapiens

- [nefazodone co-treated with the compound co-treated with Deoxycholic Acid co-treated with Chenodeoxycholic Acid co-treated with Glycodeoxycholic Acid co-treated with Glycocholic Acid] results in increased expression of SH3GLB1 mRNA (PMID 32152650)
- [Acetaminophen co-treated with the compound co-treated with Deoxycholic Acid co-treated with Chenodeoxycholic Acid co-treated with Glycodeoxycholic Acid co-treated with Glycocholic Acid] results in increased expression of SHISA2 mRNA (PMID 34589561)
- [Atazanavir Sulfate co-treated with the compound co-treated with Deoxycholic Acid co-treated with Chenodeoxycholic Acid co-treated with Glycodeoxycholic Acid co-treated with Glycocholic Acid] results in decreased expression of SLC10A1 mRNA (PMID 32152650)
- [Cyclosporine co-treated with the compound co-treated with Deoxycholic Acid co-treated with Chenodeoxycholic Acid co-treated with Glycodeoxycholic Acid co-treated with Glycocholic Acid] results in decreased expression of SLC10A1 mRNA (PMID 32152650)
- [the compound co-treated with Chenodeoxycholic Acid co-treated with Deoxycholic Acid co-treated with Glycodeoxycholic Acid co-treated with Glycocholic Acid] results in decreased expression of SLC10A1 mRNA (PMID 32152650)
- [the compound co-treated with Deoxycholic Acid co-treated with Chenodeoxycholic Acid co-treated with Glycodeoxycholic Acid co-treated with Glycocholic Acid co-treated with 6-hydroxy-5-((p- sulfophenyl)azo)-2-naphthalenesulfonic acid disodium salt] results in decreased expression of SLC10A1 mRNA (PMID 33819548)
- [the compound co-treated with Deoxycholic Acid co-treated with Chenodeoxycholic Acid co-treated with Glycodeoxycholic Acid co-treated with Glycocholic Acid co-treated with Acetaminophen] results in decreased expression of SLC10A1 mRNA (PMID 33819548)
- [the compound co-treated with Deoxycholic Acid co-treated with Chenodeoxycholic Acid co-treated with Glycodeoxycholic Acid co-treated with Glycocholic Acid co-treated with Tartrazine] results in decreased expression of SLC10A1 mRNA (PMID 33819548)
- [the compound co-treated with Deoxycholic Acid co-treated with Chenodeoxycholic Acid co-treated with Glycodeoxycholic Acid co-treated with Glycocholic Acid co-treated with Triclosan] results in decreased expression of SLC10A1 mRNA (PMID 33819548)
- [the compound co-treated with Deoxycholic Acid co-treated with Chenodeoxycholic Acid co-treated with Glycodeoxycholic Acid co-treated with Glycocholic Acid] results in decreased expression of SLC10A1 mRNA (PMID 33819548)
- [nefazodone co-treated with the compound co-treated with Deoxycholic Acid co-treated with Chenodeoxycholic Acid co-treated with Glycodeoxycholic Acid co-treated with Glycocholic Acid] results in decreased expression of SLC10A1 mRNA (PMID 32152650)
- SLC10A1 protein results in increased uptake of the compound (PMID 29024779, 34079822)
- Sodium deficiency inhibits the reaction [SLC10A1 protein results in increased uptake of the compound] (PMID 34079822)
- SLC10A2 protein results in increased uptake of the compound (PMID 34079822)
- Sodium deficiency inhibits the reaction [SLC10A2 protein results in increased uptake of the compound] (PMID 34079822)
- [the compound co-treated with Deoxycholic Acid co-treated with Chenodeoxycholic Acid co-treated with Glycodeoxycholic Acid co-treated with Glycocholic Acid co-treated with Acetaminophen] results in decreased expression of SLC10A7 mRNA (PMID 33819548)
- [the compound co-treated with Deoxycholic Acid co-treated with Chenodeoxycholic Acid co-treated with Glycodeoxycholic Acid co-treated with Glycocholic Acid co-treated with Cyclosporine] results in increased expression of SLC10A7 mRNA (PMID 33819548)
- [the compound co-treated with Deoxycholic Acid co-treated with Chenodeoxycholic Acid co-treated with Glycodeoxycholic Acid co-treated with Glycocholic Acid co-treated with nefazodone] results in increased expression of SLC10A7 mRNA (PMID 33819548)
- [the compound co-treated with Deoxycholic Acid co-treated with Chenodeoxycholic Acid co-treated with Glycodeoxycholic Acid co-treated with Glycocholic Acid co-treated with Acetaminophen] results in increased expression of SLC12A2 mRNA (PMID 33819548)
- [the compound co-treated with Deoxycholic Acid co-treated with Chenodeoxycholic Acid co-treated with Glycodeoxycholic Acid co-treated with Glycocholic Acid co-treated with Cyclosporine] results in decreased expression of SLC12A2 mRNA (PMID 33819548)
- [the compound co-treated with Deoxycholic Acid co-treated with Chenodeoxycholic Acid co-treated with Glycodeoxycholic Acid co-treated with Glycocholic Acid co-treated with Acetaminophen] results in decreased expression of SLC17A1 mRNA (PMID 33819548)
- [the compound co-treated with Deoxycholic Acid co-treated with Chenodeoxycholic Acid co-treated with Glycodeoxycholic Acid co-treated with Glycocholic Acid co-treated with Atazanavir Sulfate] results in decreased expression of SLC17A1 mRNA (PMID 33819548)
- [the compound co-treated with Deoxycholic Acid co-treated with Chenodeoxycholic Acid co-treated with Glycodeoxycholic Acid co-treated with Glycocholic Acid co-treated with Cyclosporine] results in decreased expression of SLC17A1 mRNA (PMID 33819548)
- [Acetaminophen co-treated with the compound co-treated with Deoxycholic Acid co-treated with Chenodeoxycholic Acid co-treated with Glycodeoxycholic Acid co-treated with Glycocholic Acid] results in increased expression of SLC1A4 mRNA (PMID 34589561)
- [the compound co-treated with Deoxycholic Acid co-treated with Chenodeoxycholic Acid co-treated with Glycodeoxycholic Acid co-treated with Glycocholic Acid co-treated with 6-hydroxy-5-((p- sulfophenyl)azo)-2-naphthalenesulfonic acid disodium salt] results in decreased expression of SLC22A1 mRNA (PMID 33819548)
- [the compound co-treated with Deoxycholic Acid co-treated with Chenodeoxycholic Acid co-treated with Glycodeoxycholic Acid co-treated with Glycocholic Acid co-treated with Acetaminophen] results in decreased expression of SLC22A1 mRNA (PMID 33819548)
- [the compound co-treated with Deoxycholic Acid co-treated with Chenodeoxycholic Acid co-treated with Glycodeoxycholic Acid co-treated with Glycocholic Acid co-treated with Atazanavir Sulfate] results in decreased expression of SLC22A1 mRNA (PMID 33819548)
- [the compound co-treated with Deoxycholic Acid co-treated with Chenodeoxycholic Acid co-treated with Glycodeoxycholic Acid co-treated with Glycocholic Acid co-treated with Cyclosporine] results in decreased expression of SLC22A1 mRNA (PMID 33819548)
- [the compound co-treated with Deoxycholic Acid co-treated with Chenodeoxycholic Acid co-treated with Glycodeoxycholic Acid co-treated with Glycocholic Acid co-treated with nefazodone] results in decreased expression of SLC22A1 mRNA (PMID 33819548)
- [the compound co-treated with Deoxycholic Acid co-treated with Chenodeoxycholic Acid co-treated with Glycodeoxycholic Acid co-treated with Glycocholic Acid co-treated with Tartrazine] results in decreased expression of SLC22A1 mRNA (PMID 33819548)
- [the compound co-treated with Deoxycholic Acid co-treated with Chenodeoxycholic Acid co-treated with Glycodeoxycholic Acid co-treated with Glycocholic Acid] results in decreased expression of SLC22A1 mRNA (PMID 33819548, 34589561)
- [Tartrazine co-treated with the compound co-treated with Deoxycholic Acid co-treated with Chenodeoxycholic Acid co-treated with Glycodeoxycholic Acid co-treated with Glycocholic Acid] results in decreased expression of SLC22A1 mRNA (PMID 34589561)
- [Triclosan co-treated with the compound co-treated with Deoxycholic Acid co-treated with Chenodeoxycholic Acid co-treated with Glycodeoxycholic Acid co-treated with Glycocholic Acid] results in decreased expression of SLC22A1 mRNA (PMID 34589561)
- [Tartrazine co-treated with the compound co-treated with Deoxycholic Acid co-treated with Chenodeoxycholic Acid co-treated with Glycodeoxycholic Acid co-treated with Glycocholic Acid] results in decreased expression of SLC22A7 mRNA (PMID 34589561)
- [Tartrazine co-treated with the compound co-treated with Deoxycholic Acid co-treated with Chenodeoxycholic Acid co-treated with Glycodeoxycholic Acid co-treated with Glycocholic Acid] results in decreased expression of SLC2A2 mRNA (PMID 34589561)
- [the compound co-treated with Deoxycholic Acid co-treated with Chenodeoxycholic Acid co-treated with Glycodeoxycholic Acid co-treated with Glycocholic Acid co-treated with Cyclosporine] results in increased expression of SLC35B1 mRNA (PMID 33819548)
- [the compound co-treated with Deoxycholic Acid co-treated with Chenodeoxycholic Acid co-treated with Glycodeoxycholic Acid co-treated with Glycocholic Acid co-treated with nefazodone] results in increased expression of SLC35B1 mRNA (PMID 33819548)
- [Tartrazine co-treated with the compound co-treated with Deoxycholic Acid co-treated with Chenodeoxycholic Acid co-treated with Glycodeoxycholic Acid co-treated with Glycocholic Acid] results in increased expression of SLC39A8 mRNA (PMID 34589561)
- [Acetaminophen co-treated with the compound co-treated with Deoxycholic Acid co-treated with Chenodeoxycholic Acid co-treated with Glycodeoxycholic Acid co-treated with Glycocholic Acid] results in increased expression of SLC4A7 mRNA (PMID 34589561)
- [6-hydroxy-5-((p- sulfophenyl)azo)-2-naphthalenesulfonic acid disodium salt co-treated with the compound co-treated with Deoxycholic Acid co-treated with Chenodeoxycholic Acid co-treated with Glycodeoxycholic Acid co-treated with Glycocholic Acid] results in increased expression of SLC51A mRNA (PMID 34589561)
- [Atazanavir Sulfate co-treated with the compound co-treated with Deoxycholic Acid co-treated with Chenodeoxycholic Acid co-treated with Glycodeoxycholic Acid co-treated with Glycocholic Acid] results in increased expression of SLC51A mRNA (PMID 32152650)
- Fidaxomicin inhibits the reaction [[SLC51A protein binds to SLC51B protein] which results in increased uptake of the compound] (PMID 32294204)
- [the compound co-treated with Deoxycholic Acid co-treated with Chenodeoxycholic Acid co-treated with Glycodeoxycholic Acid co-treated with Glycocholic Acid] results in increased expression of SLC51A mRNA (PMID 32152650, 34589561)
- [SLC51A protein binds to SLC51B protein] which results in increased uptake of the compound (PMID 32294204)
- [Triclosan co-treated with the compound co-treated with Deoxycholic Acid co-treated with Chenodeoxycholic Acid co-treated with Glycodeoxycholic Acid co-treated with Glycocholic Acid] results in increased expression of SLC51A mRNA (PMID 34589561)
- troglitazone sulfate inhibits the reaction [[SLC51A protein binds to SLC51B protein] which results in increased uptake of the compound] (PMID 32294204)
- [6-hydroxy-5-((p- sulfophenyl)azo)-2-naphthalenesulfonic acid disodium salt co-treated with the compound co-treated with Deoxycholic Acid co-treated with Chenodeoxycholic Acid co-treated with Glycodeoxycholic Acid co-treated with Glycocholic Acid] results in increased expression of SLC51B mRNA (PMID 34589561)
- [Atazanavir Sulfate co-treated with the compound co-treated with Deoxycholic Acid co-treated with Chenodeoxycholic Acid co-treated with Glycodeoxycholic Acid co-treated with Glycocholic Acid] results in increased expression of SLC51B mRNA (PMID 32152650)
- [Cyclosporine co-treated with the compound co-treated with Deoxycholic Acid co-treated with Chenodeoxycholic Acid co-treated with Glycodeoxycholic Acid co-treated with Glycocholic Acid] results in increased expression of SLC51B mRNA (PMID 32152650)
- [the compound co-treated with Deoxycholic Acid co-treated with Chenodeoxycholic Acid co-treated with Glycodeoxycholic Acid co-treated with Glycocholic Acid] results in increased expression of SLC51B mRNA (PMID 32152650, 34589561)
- [nefazodone co-treated with the compound co-treated with Deoxycholic Acid co-treated with Chenodeoxycholic Acid co-treated with Glycodeoxycholic Acid co-treated with Glycocholic Acid] results in increased expression of SLC51B mRNA (PMID 32152650)
- [Triclosan co-treated with the compound co-treated with Deoxycholic Acid co-treated with Chenodeoxycholic Acid co-treated with Glycodeoxycholic Acid co-treated with Glycocholic Acid] results in increased expression of SLC51B mRNA (PMID 34589561)
- [Tartrazine co-treated with the compound co-treated with Deoxycholic Acid co-treated with Chenodeoxycholic Acid co-treated with Glycodeoxycholic Acid co-treated with Glycocholic Acid] results in increased expression of SLC5A3 mRNA (PMID 34589561)
- [Acetaminophen co-treated with the compound co-treated with Deoxycholic Acid co-treated with Chenodeoxycholic Acid co-treated with Glycodeoxycholic Acid co-treated with Glycocholic Acid] results in increased expression of SLC7A11 mRNA (PMID 34589561)
- [Atazanavir Sulfate co-treated with the compound co-treated with Deoxycholic Acid co-treated with Chenodeoxycholic Acid co-treated with Glycodeoxycholic Acid co-treated with Glycocholic Acid] results in decreased expression of SLCO1B1 mRNA (PMID 32152650)
- [Cyclosporine co-treated with the compound co-treated with Deoxycholic Acid co-treated with Chenodeoxycholic Acid co-treated with Glycodeoxycholic Acid co-treated with Glycocholic Acid] results in decreased expression of SLCO1B1 mRNA (PMID 32152650)
- [the compound co-treated with Chenodeoxycholic Acid co-treated with Deoxycholic Acid co-treated with Glycodeoxycholic Acid co-treated with Glycocholic Acid] results in decreased expression of SLCO1B1 mRNA (PMID 32152650)
- [the compound co-treated with Deoxycholic Acid co-treated with Chenodeoxycholic Acid co-treated with Glycodeoxycholic Acid co-treated with Glycocholic Acid co-treated with Acetaminophen] results in decreased expression of SLCO1B1 mRNA (PMID 33819548)
- [the compound co-treated with Deoxycholic Acid co-treated with Chenodeoxycholic Acid co-treated with Glycodeoxycholic Acid co-treated with Glycocholic Acid co-treated with Atazanavir Sulfate] results in decreased expression of SLCO1B1 mRNA (PMID 33819548)
- [the compound co-treated with Deoxycholic Acid co-treated with Chenodeoxycholic Acid co-treated with Glycodeoxycholic Acid co-treated with Glycocholic Acid co-treated with Cyclosporine] results in decreased expression of SLCO1B1 mRNA (PMID 33819548)
- [the compound co-treated with Deoxycholic Acid co-treated with Chenodeoxycholic Acid co-treated with Glycodeoxycholic Acid co-treated with Glycocholic Acid co-treated with nefazodone] results in decreased expression of SLCO1B1 mRNA (PMID 33819548)
- [the compound co-treated with Deoxycholic Acid co-treated with Chenodeoxycholic Acid co-treated with Glycodeoxycholic Acid co-treated with Glycocholic Acid co-treated with Tartrazine] results in decreased expression of SLCO1B1 mRNA (PMID 33819548)
- [the compound co-treated with Deoxycholic Acid co-treated with Chenodeoxycholic Acid co-treated with Glycodeoxycholic Acid co-treated with Glycocholic Acid co-treated with Triclosan] results in decreased expression of SLCO1B1 mRNA (PMID 33819548)
- [the compound co-treated with Deoxycholic Acid co-treated with Chenodeoxycholic Acid co-treated with Glycodeoxycholic Acid co-treated with Glycocholic Acid] results in decreased expression of SLCO1B1 mRNA (PMID 33819548)
- [nefazodone co-treated with the compound co-treated with Deoxycholic Acid co-treated with Chenodeoxycholic Acid co-treated with Glycodeoxycholic Acid co-treated with Glycocholic Acid] results in decreased expression of SLCO1B1 mRNA (PMID 32152650)
- SLCO1B1 protein results in increased transport of the compound (PMID 29933103)
- [the compound co-treated with Deoxycholic Acid co-treated with Chenodeoxycholic Acid co-treated with Glycodeoxycholic Acid co-treated with Glycocholic Acid co-treated with Acetaminophen] results in decreased expression of SLCO1B3 mRNA (PMID 33819548)
- [Acetaminophen co-treated with the compound co-treated with Deoxycholic Acid co-treated with Chenodeoxycholic Acid co-treated with Glycodeoxycholic Acid co-treated with Glycocholic Acid] results in increased expression of SLFN5 mRNA (PMID 34589561)
- [Atazanavir Sulfate co-treated with the compound co-treated with Deoxycholic Acid co-treated with Chenodeoxycholic Acid co-treated with Glycodeoxycholic Acid co-treated with Glycocholic Acid] results in increased expression of SOD2 mRNA (PMID 32152650)
- [Cyclosporine co-treated with the compound co-treated with Deoxycholic Acid co-treated with Chenodeoxycholic Acid co-treated with Glycodeoxycholic Acid co-treated with Glycocholic Acid] results in increased expression of SOD2 mRNA (PMID 32152650)
- [the compound co-treated with Deoxycholic Acid co-treated with Chenodeoxycholic Acid co-treated with Glycodeoxycholic Acid co-treated with Glycocholic Acid co-treated with 6-hydroxy-5-((p- sulfophenyl)azo)-2-naphthalenesulfonic acid disodium salt] results in increased expression of SOD2 mRNA (PMID 33819548)
- [the compound co-treated with Deoxycholic Acid co-treated with Chenodeoxycholic Acid co-treated with Glycodeoxycholic Acid co-treated with Glycocholic Acid co-treated with Acetaminophen] results in increased expression of SOD2 mRNA (PMID 33819548)
- [the compound co-treated with Deoxycholic Acid co-treated with Chenodeoxycholic Acid co-treated with Glycodeoxycholic Acid co-treated with Glycocholic Acid co-treated with Tartrazine] results in increased expression of SOD2 mRNA (PMID 33819548)
- [the compound co-treated with Deoxycholic Acid co-treated with Chenodeoxycholic Acid co-treated with Glycodeoxycholic Acid co-treated with Glycocholic Acid co-treated with Triclosan] results in increased expression of SOD2 mRNA (PMID 33819548)
- [nefazodone co-treated with the compound co-treated with Deoxycholic Acid co-treated with Chenodeoxycholic Acid co-treated with Glycodeoxycholic Acid co-treated with Glycocholic Acid] results in increased expression of SOD2 mRNA (PMID 32152650)
- [the compound co-treated with Deoxycholic Acid co-treated with Chenodeoxycholic Acid co-treated with Glycodeoxycholic Acid co-treated with Glycocholic Acid co-treated with Acetaminophen] results in decreased expression of SORL1 mRNA (PMID 33819548)
- [the compound co-treated with Deoxycholic Acid co-treated with Chenodeoxycholic Acid co-treated with Glycodeoxycholic Acid co-treated with Glycocholic Acid co-treated with Atazanavir Sulfate] results in decreased expression of SORL1 mRNA (PMID 33819548)
- [the compound co-treated with Deoxycholic Acid co-treated with Chenodeoxycholic Acid co-treated with Glycodeoxycholic Acid co-treated with Glycocholic Acid co-treated with Cyclosporine] results in decreased expression of SORL1 mRNA (PMID 33819548)
- [the compound co-treated with Deoxycholic Acid co-treated with Chenodeoxycholic Acid co-treated with Glycodeoxycholic Acid co-treated with Glycocholic Acid co-treated with nefazodone] results in decreased expression of SORL1 mRNA (PMID 33819548)
- [the compound co-treated with Deoxycholic Acid co-treated with Chenodeoxycholic Acid co-treated with Glycodeoxycholic Acid co-treated with Glycocholic Acid co-treated with Tartrazine] results in decreased expression of SORL1 mRNA (PMID 33819548)
- [6-hydroxy-5-((p- sulfophenyl)azo)-2-naphthalenesulfonic acid disodium salt co-treated with the compound co-treated with Deoxycholic Acid co-treated with Chenodeoxycholic Acid co-treated with Glycodeoxycholic Acid co-treated with Glycocholic Acid] results in decreased expression of SPC25 mRNA (PMID 34589561)
- [the compound co-treated with Deoxycholic Acid co-treated with Chenodeoxycholic Acid co-treated with Glycodeoxycholic Acid co-treated with Glycocholic Acid] results in decreased expression of SPP2 mRNA (PMID 34589561)
- [Triclosan co-treated with the compound co-treated with Deoxycholic Acid co-treated with Chenodeoxycholic Acid co-treated with Glycodeoxycholic Acid co-treated with Glycocholic Acid] results in decreased expression of SPP2 mRNA (PMID 34589561)
- [the compound co-treated with Deoxycholic Acid co-treated with Chenodeoxycholic Acid co-treated with Glycodeoxycholic Acid co-treated with Glycocholic Acid] results in increased expression of SPX mRNA (PMID 34589561)
- [Atazanavir Sulfate co-treated with the compound co-treated with Deoxycholic Acid co-treated with Chenodeoxycholic Acid co-treated with Glycodeoxycholic Acid co-treated with Glycocholic Acid] results in increased expression of SQSTM1 mRNA (PMID 32152650)
- [Cyclosporine co-treated with the compound co-treated with Deoxycholic Acid co-treated with Chenodeoxycholic Acid co-treated with Glycodeoxycholic Acid co-treated with Glycocholic Acid] results in increased expression of SQSTM1 mRNA (PMID 32152650)
- [nefazodone co-treated with the compound co-treated with Deoxycholic Acid co-treated with Chenodeoxycholic Acid co-treated with Glycodeoxycholic Acid co-treated with Glycocholic Acid] results in increased expression of SQSTM1 mRNA (PMID 32152650)
- [the compound co-treated with Deoxycholic Acid co-treated with Chenodeoxycholic Acid co-treated with Glycodeoxycholic Acid co-treated with Glycocholic Acid co-treated with Acetaminophen] results in decreased expression of SREBF1 mRNA (PMID 33819548)
- [the compound co-treated with Deoxycholic Acid co-treated with Chenodeoxycholic Acid co-treated with Glycodeoxycholic Acid co-treated with Glycocholic Acid co-treated with Atazanavir Sulfate] results in decreased expression of SREBF1 mRNA (PMID 33819548)
- [the compound co-treated with Deoxycholic Acid co-treated with Chenodeoxycholic Acid co-treated with Glycodeoxycholic Acid co-treated with Glycocholic Acid co-treated with Cyclosporine] results in decreased expression of SREBF1 mRNA (PMID 33819548)
- [the compound co-treated with Deoxycholic Acid co-treated with Chenodeoxycholic Acid co-treated with Glycodeoxycholic Acid co-treated with Glycocholic Acid co-treated with nefazodone] results in decreased expression of SREBF1 mRNA (PMID 33819548)
- [the compound co-treated with Deoxycholic Acid co-treated with Chenodeoxycholic Acid co-treated with Glycodeoxycholic Acid co-treated with Glycocholic Acid co-treated with Tartrazine] results in decreased expression of SREBF1 mRNA (PMID 33819548)
- [the compound co-treated with Deoxycholic Acid co-treated with Chenodeoxycholic Acid co-treated with Glycodeoxycholic Acid co-treated with Glycocholic Acid co-treated with Atazanavir Sulfate] results in increased expression of SRP72 mRNA (PMID 33819548)
- [the compound co-treated with Deoxycholic Acid co-treated with Chenodeoxycholic Acid co-treated with Glycodeoxycholic Acid co-treated with Glycocholic Acid co-treated with Cyclosporine] results in increased expression of SRP72 mRNA (PMID 33819548)
- [the compound co-treated with Deoxycholic Acid co-treated with Chenodeoxycholic Acid co-treated with Glycodeoxycholic Acid co-treated with Glycocholic Acid co-treated with nefazodone] results in increased expression of SRP72 mRNA (PMID 33819548)
- [Cyclosporine co-treated with the compound co-treated with Deoxycholic Acid co-treated with Chenodeoxycholic Acid co-treated with Glycodeoxycholic Acid co-treated with Glycocholic Acid] results in increased expression of STIP1 mRNA (PMID 32152650)
- [Acetaminophen co-treated with the compound co-treated with Deoxycholic Acid co-treated with Chenodeoxycholic Acid co-treated with Glycodeoxycholic Acid co-treated with Glycocholic Acid] results in increased expression of STON2 mRNA (PMID 34589561)
- [the compound co-treated with Deoxycholic Acid co-treated with Chenodeoxycholic Acid co-treated with Glycodeoxycholic Acid co-treated with Glycocholic Acid] results in decreased expression of SULT1E1 mRNA (PMID 34589561)
- [Triclosan co-treated with the compound co-treated with Deoxycholic Acid co-treated with Chenodeoxycholic Acid co-treated with Glycodeoxycholic Acid co-treated with Glycocholic Acid] results in decreased expression of SULT1E1 mRNA (PMID 34589561)
- [Acetaminophen co-treated with the compound co-treated with Deoxycholic Acid co-treated with Chenodeoxycholic Acid co-treated with Glycodeoxycholic Acid co-treated with Glycocholic Acid] results in decreased expression of SULT2A1 mRNA (PMID 34589561)
- [Atazanavir Sulfate co-treated with the compound co-treated with Deoxycholic Acid co-treated with Chenodeoxycholic Acid co-treated with Glycodeoxycholic Acid co-treated with Glycocholic Acid] results in decreased expression of SULT2A1 mRNA (PMID 32152650)
- [Cyclosporine co-treated with the compound co-treated with Deoxycholic Acid co-treated with Chenodeoxycholic Acid co-treated with Glycodeoxycholic Acid co-treated with Glycocholic Acid] results in decreased expression of SULT2A1 mRNA (PMID 32152650)
- [the compound co-treated with Deoxycholic Acid co-treated with Chenodeoxycholic Acid co-treated with Glycodeoxycholic Acid co-treated with Glycocholic Acid co-treated with 6-hydroxy-5-((p- sulfophenyl)azo)-2-naphthalenesulfonic acid disodium salt] results in decreased expression of SULT2A1 mRNA (PMID 33819548)
- [the compound co-treated with Deoxycholic Acid co-treated with Chenodeoxycholic Acid co-treated with Glycodeoxycholic Acid co-treated with Glycocholic Acid co-treated with Acetaminophen] results in decreased expression of SULT2A1 mRNA (PMID 33819548)
- [the compound co-treated with Deoxycholic Acid co-treated with Chenodeoxycholic Acid co-treated with Glycodeoxycholic Acid co-treated with Glycocholic Acid co-treated with Tartrazine] results in decreased expression of SULT2A1 mRNA (PMID 33819548)
- [the compound co-treated with Deoxycholic Acid co-treated with Chenodeoxycholic Acid co-treated with Glycodeoxycholic Acid co-treated with Glycocholic Acid co-treated with Triclosan] results in decreased expression of SULT2A1 mRNA (PMID 33819548)
- [the compound co-treated with Deoxycholic Acid co-treated with Chenodeoxycholic Acid co-treated with Glycodeoxycholic Acid co-treated with Glycocholic Acid] results in decreased expression of SULT2A1 mRNA (PMID 33819548, 34589561)
- [nefazodone co-treated with the compound co-treated with Deoxycholic Acid co-treated with Chenodeoxycholic Acid co-treated with Glycodeoxycholic Acid co-treated with Glycocholic Acid] results in decreased expression of SULT2A1 mRNA (PMID 32152650)
- [Tartrazine co-treated with the compound co-treated with Deoxycholic Acid co-treated with Chenodeoxycholic Acid co-treated with Glycodeoxycholic Acid co-treated with Glycocholic Acid] results in decreased expression of SULT2A1 mRNA (PMID 34589561)
- [Triclosan co-treated with the compound co-treated with Deoxycholic Acid co-treated with Chenodeoxycholic Acid co-treated with Glycodeoxycholic Acid co-treated with Glycocholic Acid] results in decreased expression of SULT2A1 mRNA (PMID 34589561)
- [Acetaminophen co-treated with the compound co-treated with Deoxycholic Acid co-treated with Chenodeoxycholic Acid co-treated with Glycodeoxycholic Acid co-treated with Glycocholic Acid] results in increased expression of TAC1 mRNA (PMID 34589561)
- [the compound co-treated with Deoxycholic Acid co-treated with Chenodeoxycholic Acid co-treated with Glycodeoxycholic Acid co-treated with Glycocholic Acid] results in increased expression of TBX3 mRNA (PMID 34589561)
- [the compound co-treated with Deoxycholic Acid co-treated with Chenodeoxycholic Acid co-treated with Glycodeoxycholic Acid co-treated with Glycocholic Acid] results in increased expression of TCEA2 mRNA (PMID 34589561)
- Acetylcysteine inhibits the reaction [the compound results in decreased expression of TFE3 mRNA] (PMID 32439580)
- the compound results in decreased expression of and results in decreased activity of TFE3 protein (PMID 32439580)
- [the compound co-treated with Deoxycholic Acid co-treated with Chenodeoxycholic Acid co-treated with Glycodeoxycholic Acid co-treated with Glycocholic Acid co-treated with 6-hydroxy-5-((p- sulfophenyl)azo)-2-naphthalenesulfonic acid disodium salt] results in increased expression of TFPI mRNA (PMID 33819548)
- [the compound co-treated with Deoxycholic Acid co-treated with Chenodeoxycholic Acid co-treated with Glycodeoxycholic Acid co-treated with Glycocholic Acid co-treated with Acetaminophen] results in decreased expression of TFPI mRNA (PMID 33819548)
- [the compound co-treated with Deoxycholic Acid co-treated with Chenodeoxycholic Acid co-treated with Glycodeoxycholic Acid co-treated with Glycocholic Acid co-treated with Atazanavir Sulfate] results in increased expression of TFPI mRNA (PMID 33819548)
- [the compound co-treated with Deoxycholic Acid co-treated with Chenodeoxycholic Acid co-treated with Glycodeoxycholic Acid co-treated with Glycocholic Acid co-treated with Cyclosporine] results in increased expression of TFPI mRNA (PMID 33819548)
- [the compound co-treated with Deoxycholic Acid co-treated with Chenodeoxycholic Acid co-treated with Glycodeoxycholic Acid co-treated with Glycocholic Acid co-treated with nefazodone] results in increased expression of TFPI mRNA (PMID 33819548)
- [Tartrazine co-treated with the compound co-treated with Deoxycholic Acid co-treated with Chenodeoxycholic Acid co-treated with Glycodeoxycholic Acid co-treated with Glycocholic Acid] results in increased expression of TFPI2 mRNA (PMID 34589561)

Compound: Glycochenodeoxycholic Acid (MeSH D005999)
